L-tryptophan biosynthesis in Shigella dysenteriae serotype 1 (strain Sd197)

Class: Amino-acid biosynthesis

Sub-pathway: L-tryptophan from chorismate
Step 5 of 5: Tryptophan synthase alpha chain, gene trpA (SDY_1328), UniProt Q32GT0, EC 4.2.1.20
  (1S,2R)-1-C-(indol-3-yl)glycerol 3-phosphate + L-serine = D-glyceraldehyde 3-phosphate + L-tryptophan + H2O [RHEA:10532]
  Function: The alpha subunit is responsible for the aldol cleavage of indoleglycerol phosphate to indole and glyceraldehyde 3-phosphate.
  Evidence for the pathway: by sequence model
Step 5 of 5: Tryptophan synthase beta chain, gene trpB (SDY_1329), UniProt Q32GS9, EC 4.2.1.20
  (1S,2R)-1-C-(indol-3-yl)glycerol 3-phosphate + L-serine = D-glyceraldehyde 3-phosphate + L-tryptophan + H2O [RHEA:10532]
  Cofactors: pyridoxal 5'-phosphate
  Evidence for the pathway: by sequence model
